JAK degradation signaling ( JAK-STAT pathway and regulation pathway Diagram )
Source: INOH, through Pathway Commons. Organism: Homo sapiens.
Pathway Commons derived these pairs by rule from the database's reactions. Any PMIDs belong to those reactions, and may not test the pair. Where INOH names a whole class, such as kinases, every member is listed, tested or not.

Binary relations derived from the pathway's reactions:
SOCS1 changes the state of JAK1 [PMID 1545122, 1618313, 1631559, 1940342, 1948049, 2047859 and 46 more]; JAK2 [PMID 7521688, 7721786, 8609418, 8631301, 8977235, 8992992 and 10 more]; JAK3 [PMID 1545122, 1618313, 1631559, 1940342, 1948049, 2047859 and 31 more]; TYK2 [PMID 7521688, 8702790, 8977235, 9226159, 9334213, 9864153 and 5 more].
Found in complexes with one another: JAK1, SOCS1 [PMID 14607831].
Found in complexes with one another: JAK2, SOCS1 [PMID 14607831, 15734145].
Found in complexes with one another: JAK3, SOCS1 [PMID 14607831].
Found in complexes with one another: SOCS1, TYK2 [PMID 14607831].

Genes (5): JAK1, JAK2, JAK3, SOCS1, TYK2